An enzyme

Reaction:
* D-alanine + 2-oxoglutarate = pyruvate + D-glutamate

Reactions in KEGG:
* D-Amino acid + Pyruvate <=> 2-Oxo acid + D-Alanine (R01344)
* D-Phenylalanine + 2-Oxoglutarate <=> Phenylpyruvate + D-Glutamate (R01582)
* D-Ornithine + 2-Oxo acid <=> 5-Amino-2-oxopentanoic acid + D-Amino acid (R02459)
* D-Lysine + 2-Oxo acid <=> 6-Amino-2-oxohexanoate + D-Amino acid (R02851)
* D-Arginine + 2-Oxo acid <=> 5-Guanidino-2-oxopentanoate + D-Amino acid (R02924)
* D-Aspartate + (4R)-4-Hydroxy-2-oxoglutarate <=> Oxaloacetate + L-erythro-4-Hydroxyglutamate (R05053)
* D-Alanine + 2-Oxoglutarate <=> Pyruvate + D-Glutamate (R01148)

Substrates:
* D-alanine; 2-oxoglutarate

Products:
* pyruvate; D-glutamate

Pathways:
* Lysine degradation (map00310)
* Arginine and proline metabolism (map00330)
* Phenylalanine metabolism (map00360)
* D-Amino acid metabolism (map00470)
* Metabolic pathways (map01100)
* Microbial metabolism in diverse environments (map01120)

Name of this enzyme: D-amino-acid transaminase
EC 2.6.1.21
Class: Transferases > Transferring nitrogenous groups > Transaminases
Systematic name: D-alanine:2-oxoglutarate aminotransferase
Also called: D-aspartate transaminase; D-alanine aminotransferase; D-aspartic aminotransferase; D-alanine-D-glutamate transaminase; D-alanine transaminase; D-amino acid aminotransferase

Comment:
* A pyridoxal-phosphate protein. The enzyme from thermophilic Bacillus species acts on many D-amino acids with D-alanine and D-2-aminobutyrate as the best amino donors. It can similarly use any of several 2-oxo acids as amino acceptor, with 2-oxoglutarate and 2-oxobutyrate among the best. The enzyme from some other sources has a broader specificity [6].

Orthologs:
* D-alanine transaminase (dat, K00824)

History:
* EC 2.6.1.21 created 1972 (EC 2.6.1.10 created 1961, incorporated 1972), modified 2005

References:
* THORNE CB et al. Transamination of D-amino acids by Bacillus subtilis. J Bacteriol 69:357-62 (1955) PMID:14367287
* THORNE CB and MOLNAR DM. D-Amino acid transamination in bacillus anthracis. J Bacteriol 70:420-6 (1955) PMID:13263311
* Martinez-Carrion M and Jenkins WT. D-Alanine-D-glutamate transaminase. I. Purification and characterization. J Biol Chem 240:3538-46 (1965) PMID:4953710
* Ogawa T et al. Occurrence of D-amino acid aminotransferase in pea seedlings. Biochem Biophys Res Commun 52:998-1002 (1973) PMID:4710577
* Yonaha K et al. D-amino acid aminotransferase of Bacillus sphaericus. Enzymologic and spectrometric properties. J Biol Chem 250:6983-9 (1975) PMID:1158891
* Tanizawa K et al. Thermostable D-amino acid aminotransferase from a thermophilic Bacillus species. Purification, characterization, and active site sequence determination. J Biol Chem 264:2445-9 (1989) PMID:2914916
* Fotheringham IG et al. Characterization of the genes encoding D-amino acid transaminase and glutamate racemase, two D-glutamate biosynthetic enzymes of Bacillus sphaericus ATCC 10208. J Bacteriol 180:4319-23 (1998) PMID:9696787
* van Ophem PW et al. Substrate inhibition of D-amino acid transaminase and protection by salts and by reduced nicotinamide adenine dinucleotide: isolation and initial characterization of a pyridoxo intermediate related to inactivation. Biochemistry 37:2879-88 (1998) PMID:9485439
* Sugio S et al. Crystal structure of a D-amino acid aminotransferase: how the protein controls stereoselectivity. Biochemistry 34:9661-9 (1995) PMID:7626635
